Type: protein
Organism: Homo sapiens

Curated causal relations that act on it:
1. SMAD1/5/8/SMAD4 (complex: SMAD4, SMAD1/5/8) down-regulates [this protein] (indirect).
  Evidence (PMID 24076600; Mus musculus, muscle): BMP-Smad1/5/8 signaling negatively regulates a gene ([this protein]) that encodes a ubiquitin ligase required for muscle loss, which we named muscle ubiquitin ligase of the SCF complex in atrophy-1 (MUSA1)

Regulated entity: FBXO30
Identifier: Q8TB52
Protein name: F-box only protein 30